A compound

[Properties]
  Formula: C36H37O19
  Exact mass: 773.1929
  Mol weight: 773.67

[Reactions]
  Delphinidin 3,5-diglucoside + p-Coumaroyl-CoA <=> this compound + CoA (R07883, EC 2.3.1.153)

[Pathways]
  Anthocyanin biosynthesis (map00942)

[Classification]
  Lipids > PK  Polyketides > PK12 Flavonoids > PK1201 Anthocyanidins
  Phytochemical compounds > Flavonoids > Flavonoids > Anthocyanidins and anthocyanins
  Glycosides > O-glycosides > Anthocyanin glycosides > Glycosylated delphinidin

The compound described above: Delphinidin 3-O-beta-D-glucoside 5-O-(6-coumaroyl-beta-D-glucoside)
KEGG compound C16351

[Cross-references]
  PubChem: 47205659
  ChEBI: 80468
  LIPIDMAPS: LMPK12010345
  KNApSAcK: C00014820
  J-GLOBAL: J2.802.294H
